Regulation of primary cilia length by the FGF–ICK pathway
Fibroblast growth factor receptor influences primary cilium length through an interaction with intestinal cell kinase. Michaela Kunova Bosakova, et al. Proc Natl Acad Sci U S A. 2019 Mar 5;116(10):4316-4325. PMC6410813, F8

Model describing regulation of primary cilia length by the FGF–ICK pathway. (A) Under basal conditions, endogenous FGF signaling restricts ICK activity to the level required for optimal length of the cilia. (B) Experimental up-regulation of ICK activity, by increased expression of active ICK, shortens the primary cilia (, , ). Similar effect is achieved in cells with abolished FGF signaling, which are unable to inhibit ICK, leading to up-regulation of ICK kinase activity and ciliary shortening (, ). (C) Down-regulation of ICK activity, either by transient increase in activity of FGF signaling, or by small chemicals, expression of kinase-inactive ICK mutants (*), Ick knockout or knockdown, extends primary cilia (, , , , , ). (D) Under certain conditions, inactivation of ICK results in profound dysregulation of primary cilia (cilia disaster), manifested by low cilia stability and extreme length variability (, ). A similar phenotype is achieved by strong activation of FGF signaling via disease-associated FGFR3 mutations (*) (, ), suggesting that the strength of the FGF stimulus regulates optimal ciliary length through ICK.

Text mining of the figure suggests these Homo sapiens genes: FGF5, FGF4, FGF20, FGF6, FGF14, FGF9, FGF10, FGF13, FGF12, FGF3, FGF7, FGF11, FGF2, FGF21, FGF19, FGF1, FGF18, FGF22, FGFR3, FGF23, FGF17, FGF8, FGF16
